Slc22a22 (MGI:MGI:2446114)
GO-CAM causal activity model. Organism: Mus musculus.

Annotated activities:
- Slc22a22 acts causally upstream of or within sodium-independent prostaglandin transport (occurs in renal proximal tubule) [PMID 20448048]
- Slc22a22 has prostaglandin receptor activity [PMID 20448048]
Other statements:
- Slc22a22 (located in basolateral plasma membrane (part of renal proximal tubule)) [PMID 20448048]